Trnt1 (MGI:MGI:1917297)
GO-CAM causal activity model. Organism: Mus musculus.

Annotated activities:
- Trnt1 has CCA tRNA nucleotidyltransferase activity [sequence orthology: PMID 11504732]
- Trnt1 acts causally upstream of or within tRNA processing [sequence orthology: PMID 11504732]
Other statements:
- Trnt1 (located in mitochondrion) [high throughput direct assay: PMID 18614015]